Plant Metabolic Gene Clusters: Evolution, Organization, and Their Applications in Synthetic Biology
Plant Metabolic Gene Clusters: Evolution, Organization, and Their Applications in Synthetic Biology. Revuru Bharadwaj, et al. Front Plant Sci. 2021;12:697318. PMC8418127, F4

Representative biosynthetic pathway of phytoalexins in Oryza sativa (rice). Phytocassanes bioproduction is initiated by the conversion of geranylgeranyl pyrophosphate (GGPP) to ent-copalyl diphosphate (ent-CDP) by OsCPS2 (copalyl diphosphate synthase 2). ent-CDP is converted to ent-cassadiene by OsKSL7 (kaurene synthase like 7). ent-cassadiene is converted to different derivatives of phytocassanes by CYP450s. Momilactone biosynthesis is initiated by the conversion of GGPP to syn-copalyl diphosphate (syn-CDP) through OsCPS4. syn-CDP is converted to syn-pimaradiene by OsKSL4. syn-pimaradiene is converted to momilactone through the reactions mediated by CYP99A2/A3, CYP701A8, CYP76M14 and short-chain alcohol dehydrogenase (momilactone synthase; OsMAS). Dotted arrows represent a multi-step pathway.
